4-chlorophenylacetate 3,4-dioxygenase
Rhea reaction RHEA:14689

Enzyme classification: EC 1.14.12.9, 4-chlorophenylacetate 3,4-dioxygenase
Equation: 4-chlorophenylacetate + NADH + O2 = 3,4-dihydroxyphenylacetate + chloride + NAD(+)
Left side:
- 4-chlorophenylacetate: CHEBI:16237; formula C8H6ClO2, charge -1; SMILES O=C([O-])Cc1ccc(Cl)cc1
- NADH [NADH(2−)]: CHEBI:57945; formula C21H27N7O14P2, charge -2; SMILES NC(=O)C1=CN([C@@H]2O[C@H](COP(=O)([O-])OP(=O)([O-])OC[C@H]3O[C@@H](n4cnc5c(N)ncnc54)[C@H](O)[C@@H]3O)[C@@H](O)[C@H]2O)C=CC1
- O2 [dioxygen]: CHEBI:15379; formula O2, charge 0; SMILES O=O
Right side:
- 3,4-dihydroxyphenylacetate [(3,4-dihydroxyphenyl)acetate]: CHEBI:17612; formula C8H7O4, charge -1; SMILES O=C([O-])Cc1ccc(O)c(O)c1
- chloride: CHEBI:17996; formula Cl, charge -1; SMILES [Cl-]
- NAD(+) [NAD(1−)]: CHEBI:57540; formula C21H26N7O14P2, charge -1; SMILES NC(=O)c1ccc[n+]([C@@H]2O[C@H](COP(=O)([O-])OP(=O)([O-])OC[C@H]3O[C@@H](n4cnc5c(N)ncnc54)[C@H](O)[C@@H]3O)[C@@H](O)[C@H]2O)c1
Reaction SMILES (left to right): O=C([O-])CC1=CC=C(Cl)C=C1.NC(=O)C1=CN([C@@H]2O[C@H](COP(=O)([O-])OP(=O)([O-])OC[C@H]3O[C@@H](N4C=NC5=C4N=CN=C5N)[C@H](O)[C@@H]3O)[C@@H](O)[C@H]2O)C=CC1.O=O>>O=C([O-])CC1=CC(O)=C(O)C=C1.[Cl-].NC(=O)C1=CC=C[N+]([C@@H]2O[C@H](COP(=O)([O-])OP(=O)([O-])OC[C@H]3O[C@@H](N4C=NC5=C4N=CN=C5N)[C@H](O)[C@@H]3O)[C@@H](O)[C@H]2O)=C1
Status: approved, chemically balanced.
Gene Ontology function: GO:0018622 4-chlorophenylacetate 3,4-dioxygenase activity
Cross-references: MetaCyc 1.14.12.9-RXN; KEGG R03306

Literature: PMID:3745216
